Automatic matches of the figure's words to Homo sapiens gene names (unchecked): SMC3

Caption: cGMP signaling and vascular smooth muscle cell (VSMC) plasticity. (a) The canonical NO-cGMP-cGKI pathway in the vessel wall; (b) Concept of VSMC plasticity and (c) VSMC-derived cells and VSMC transdifferentiation in atherosclerotic plaques and potential role of cGMP. Note that monocyte-derived macrophages and other plaque cells are not shown. For further explanations, see main text. eNOS, endothelial NO synthase; iNOS, inducible NO synthase; nNOS, neuronal NO synthase.
Paper: cGMP Signaling and Vascular Smooth Muscle Cell Plasticity. Moritz Lehners, et al. J Cardiovasc Dev Dis. 2018 Jun;5(2):20. PMC6023364, F1
Pathway figure: cGMP signaling and vascular smooth muscle cell (VSMC) plasticity
